One carbon pool by folate in Saccharomyces cerevisiae S288C
Subsystem of OptFlux repository model iTO977, a genome-scale metabolic model of Saccharomyces cerevisiae S288C. It holds 8 reactions and 5 genes.

1. Methylenetetrahydrofolate dehydrogenase [NAD+], EC 1.5.1.15
   NAD(+)_C21H27N7O14P2 + 5,10-methylenetetrahydrofolate_C20H23N7O6 => NADH_C21H29N7O14P2 + 5,10-methenyltetrahydrofolate_C20H21N7O6  (cytoplasm)
   Genes: MTD1 [YKR080W]

2. Methenyltetrahydrofolate cyclohydrolase, EC 3.5.4.9
   5,10-methenyltetrahydrofolate_C20H21N7O6 <=> 10-formyltetrahydrofolate_C20H23N7O7  (cytoplasm)
   Genes: ADE3 [YGR204W]

3. Methylenetetrahydrofolate dehydrogenase, EC 1.5.1.5
   NADP(+)_C21H28N7O17P3 + 5,10-methylenetetrahydrofolate_C20H23N7O6 <=> 5,10-methenyltetrahydrofolate_C20H21N7O6 + NADPH_C21H30N7O17P3  (cytoplasm)
   Genes: ADE3 [YGR204W]

4. Formyltetrahydrofolate synthetase, EC 6.3.4.3
   formate_CH2O2 + ATP_C10H16N5O13P3 + tetrahydrofolate_C19H23N7O6 => phosphate_H3O4P + 10-formyltetrahydrofolate_C20H23N7O7 + ADP_C10H15N5O10P2  (mitochondrion)
   Genes: MIS1 [YBR084W]

5. Methenyltetrahydrofolate cyclohydrolase, EC 3.5.4.9
   5,10-methenyltetrahydrofolate_C20H21N7O6 <=> 10-formyltetrahydrofolate_C20H23N7O7  (mitochondrion)
   Genes: MIS1 [YBR084W]

6. Formyltetrahydrofolate synthetase, EC 6.3.4.3
   formate_CH2O2 + tetrahydrofolate_C19H23N7O6 + ATP_C10H16N5O13P3 => 10-formyltetrahydrofolate_C20H23N7O7 + phosphate_H3O4P + ADP_C10H15N5O10P2  (cytoplasm)
   Genes: ADE3 [YGR204W]

7. Methylenetetrahydrofolate dehydrogenase, EC 1.5.1.5
   5,10-methylenetetrahydrofolate_C20H23N7O6 + NADP(+)_C21H28N7O17P3 <=> 5,10-methenyltetrahydrofolate_C20H21N7O6 + NADPH_C21H30N7O17P3  (mitochondrion)
   Genes: MIS1 [YBR084W]

8. Methylenetetrahydrofolate reductase 1, EC 1.5.1.20
   5,10-methylenetetrahydrofolate_C20H23N7O6 + NADPH_C21H30N7O17P3 => NADP(+)_C21H28N7O17P3 + 5-methyltetrahydrofolate_C20H25N7O6  (mitochondrion)
   Genes: MET13 [YGL125W] or MET12 [YPL023C]

Genes: MTD1, MIS1, ADE3, MET13, MET12